APOC1 (apolipoprotein C-I)
Signalling relations curated in SPIKE. Organism: Homo sapiens.

- Interacts with: APOA2 (IP) [PMID 16189514]